Alvespimycin hydrochloride (USAN)
KEGG drug D06554

## Properties
Formula: C32H48N4O8. HCl
Exact mass: 652.3239
Mol weight: 653.20

## Efficacy
Antineoplastic

## Targets
HSP90

## Pathways of the targets
PI3K-Akt signaling pathway (hsa04151)
Estrogen signaling pathway (hsa04915)
Pathways in cancer (hsa05200)

## Classification
Target-based classification of drugs > Not elsewhere classified > Genetic information processing > Chaperone and folding catalyst > HSP90

## Comment
Semisynthesis of Geldanamycin
Treatment of solid and hematological tumors

## Cross-references
CAS: 467214-21-7
PubChem: 47208210
LigandBox: D06554
